Reaction: hydrogencarbonate [side 1] + 2,4-dinitrophenyl-S-glutathione [side 1] + Taurochenodeoxycholate [side 2] = hydrogencarbonate [side 2] + 2,4-dinitrophenyl-S-glutathione [side 2] + Taurochenodeoxycholate [side 1]
Mass and charge balanced. Transport between compartments.
Compounds:
- hydrogencarbonate (MNXM1094693; chebi:17544), CHO3, charge -1, SMILES [H]OC(=O)[O-]
- 2,4-dinitrophenyl-S-glutathione (MNXM1101886; chebi:133977), C16H18N5O10S, charge -1, SMILES [NH3+][C@@H](CCC(=O)N[C@@H](CSC1=C([N+](=O)[O-])C=C([N+](=O)[O-])C=C1)C(=O)NCC(=O)[O-])C(=O)[O-]
- Taurochenodeoxycholate (MNXM731820; biggM:tdchola), C26H45NO6S, charge 0, SMILES C[C@H](CCC(=O)NCCS(=O)(=O)O)C1CCC2C3C(CC[C@@]21C)[C@@]1(C)CC[C@@H](O)CC1C[C@H]3O

The same reaction in each source database:
- BiGG: Bicarbonate [extracellular] + Taurochenodeoxycholate [cytosol] + S-glutathionyl-2-4-dinitrobenzene [extracellular] = Bicarbonate [cytosol] + Taurochenodeoxycholate [extracellular] + S-glutathionyl-2-4-dinitrobenzene [cytosol]

Names: Resistance-Nodulation-Cell Division (RND)
EC numbers: 2.A.60.1.14
Source identifiers: BiGG r2164
MetaNetX MNXR106061
